Organism: Staphylococcus aureus (strain Newman)

Sub-pathway: carbamoyl phosphate from L-arginine
Step 1 of 2: Arginine deiminase, gene arcA (NWMN_2534), UniProt A6QKC4, EC 3.5.3.6
  L-arginine + H2O = L-citrulline + NH4(+) [RHEA:19597]
  Location: Cytoplasm
  Evidence for the pathway: by sequence model

Pathway: L-arginine degradation via ADI pathway (amino-acid degradation) in Staphylococcus aureus (strain Newman).
